Functional roles, each with the reactions it catalyses.

Serine acetyltransferase (EC 2.3.1.30)
  Acetyl-CoA + L-Serine <=> CoA + O-Acetyl-L-serine (rxn00423)
Adenylylsulfate kinase (EC 2.7.1.25)
  ATP + APS <=> ADP + 3-phosphoadenylylsulfate + H+ (rxn00361)
Phosphoadenylyl-sulfate reductase [thioredoxin] (EC 1.8.4.8)
  3-phosphoadenylylsulfate + trdrd <=> Adenosine 3-5-bisphosphate + H+ + Sulfite + trdox (rxn05239)
  APS + trdrd <=> AMP + H+ + Sulfite + trdox (rxn05256)
Sulfite reductase [NADPH] flavoprotein alpha-component (EC 1.8.1.2)
  3 NADPH + 3 H+ + Sulfite => 3 H2O + 3 NADP + H2S (rxn00623)
Sulfite reductase [NADPH] hemoprotein beta-component (EC 1.8.1.2)
  3 NADPH + 3 H+ + Sulfite => 3 H2O + 3 NADP + H2S (rxn00623)
Sulfate adenylyltransferase subunit 1 (EC 2.7.7.4)
  PPi + APS => ATP + Sulfate + H+ (rxn00379)
  H2O + ATP + GTP + Sulfate <=> Phosphate + PPi + GDP + APS (rxn09240)
Sulfate adenylyltransferase subunit 2 (EC 2.7.7.4)
  PPi + APS => ATP + Sulfate + H+ (rxn00379)
  H2O + ATP + GTP + Sulfate <=> Phosphate + PPi + GDP + APS (rxn09240)
Sulfate permease
  Sulfate [outside] + H+ [outside] <=> Sulfate [inside] + H+ [inside] (rxn05651)

The SEED subsystem above is Superpathway of cysteine biosynthesis.
Class: Experimental Subsystems